# Muscle cell-specific SWI/SNF ARID1A variant
Type: complex
Organism: Homo sapiens
Identifier: SIGNOR-C481
Members: ARID1A, ACTL6A, SMARCA2, ACTB, SMARCB1, SMARCD3, SMARCC2, DPF3, SMARCC1, SMARCD2, SMARCE1, SMARCD1

Curated causal relations that act on it:
ACTB (Actin, cytoplasmic 1) is a component of Muscle cell-specific SWI/SNF ARID1A variant (complex).
  Evidence (PMID 11073988; Homo sapiens, muscle): The SWI/SNF family of chromatin-remodeling complexes facilitates gene activation by assisting transcription machinery to gain access to targets in chromatin. Our data suggest that BAF250 confers specificity to the human BAF complex and may recruit the complex to its targets through either protein-DNA or protein-protein interactions.

ACTL6A (Actin-like protein 6A) is a component of Muscle cell-specific SWI/SNF ARID1A variant (complex).
  Evidence (PMID 11073988; Homo sapiens, muscle): The SWI/SNF family of chromatin-remodeling complexes facilitates gene activation by assisting transcription machinery to gain access to targets in chromatin. Our data suggest that BAF250 confers specificity to the human BAF complex and may recruit the complex to its targets through either protein-DNA or protein-protein interactions.

ARID1A (AT-rich interactive domain-containing protein 1A) is a component of Muscle cell-specific SWI/SNF ARID1A variant (complex).
  Evidence (PMID 11073988; Homo sapiens, muscle): The SWI/SNF family of chromatin-remodeling complexes facilitates gene activation by assisting transcription machinery to gain access to targets in chromatin. Our data suggest that BAF250 confers specificity to the human BAF complex and may recruit the complex to its targets through either protein-DNA or protein-protein interactions.

DPF3 (Zinc finger protein DPF3) is a component of Muscle cell-specific SWI/SNF ARID1A variant (complex).
  Evidence (PMID 11073988; Homo sapiens, muscle): The SWI/SNF family of chromatin-remodeling complexes facilitates gene activation by assisting transcription machinery to gain access to targets in chromatin. Our data suggest that BAF250 confers specificity to the human BAF complex and may recruit the complex to its targets through either protein-DNA or protein-protein interactions.

SMARCA2 (SWI/SNF-related matrix-associated actin-dependent regulator of chromatin subfamily A member 2) is a component of Muscle cell-specific SWI/SNF ARID1A variant (complex).
  Evidence (PMID 11073988; Homo sapiens, muscle): The SWI/SNF family of chromatin-remodeling complexes facilitates gene activation by assisting transcription machinery to gain access to targets in chromatin. Our data suggest that BAF250 confers specificity to the human BAF complex and may recruit the complex to its targets through either protein-DNA or protein-protein interactions.

SMARCB1 (SWI/SNF-related matrix-associated actin-dependent regulator of chromatin subfamily B member 1) is a component of Muscle cell-specific SWI/SNF ARID1A variant (complex).
  Evidence (PMID 11073988; Homo sapiens, muscle): The SWI/SNF family of chromatin-remodeling complexes facilitates gene activation by assisting transcription machinery to gain access to targets in chromatin. Our data suggest that BAF250 confers specificity to the human BAF complex and may recruit the complex to its targets through either protein-DNA or protein-protein interactions.

SMARCC1 (SWI/SNF complex subunit SMARCC1) is a component of Muscle cell-specific SWI/SNF ARID1A variant (complex).
  Evidence (PMID 11073988; Homo sapiens, muscle): The SWI/SNF family of chromatin-remodeling complexes facilitates gene activation by assisting transcription machinery to gain access to targets in chromatin. Our data suggest that BAF250 confers specificity to the human BAF complex and may recruit the complex to its targets through either protein-DNA or protein-protein interactions.

SMARCC2 (SWI/SNF complex subunit SMARCC2) is a component of Muscle cell-specific SWI/SNF ARID1A variant (complex).
  Evidence (PMID 11073988; Homo sapiens, muscle): The SWI/SNF family of chromatin-remodeling complexes facilitates gene activation by assisting transcription machinery to gain access to targets in chromatin. Our data suggest that BAF250 confers specificity to the human BAF complex and may recruit the complex to its targets through either protein-DNA or protein-protein interactions.

SMARCD1 (SWI/SNF-related matrix-associated actin-dependent regulator of chromatin subfamily D member 1) is a component of Muscle cell-specific SWI/SNF ARID1A variant (complex).
  Evidence (PMID 11073988; Homo sapiens, muscle): The SWI/SNF family of chromatin-remodeling complexes facilitates gene activation by assisting transcription machinery to gain access to targets in chromatin. Our data suggest that BAF250 confers specificity to the human BAF complex and may recruit the complex to its targets through either protein-DNA or protein-protein interactions.

SMARCD2 (SWI/SNF-related matrix-associated actin-dependent regulator of chromatin subfamily D member 2) is a component of Muscle cell-specific SWI/SNF ARID1A variant (complex).
  Evidence (PMID 11073988; Homo sapiens, muscle): The SWI/SNF family of chromatin-remodeling complexes facilitates gene activation by assisting transcription machinery to gain access to targets in chromatin. Our data suggest that BAF250 confers specificity to the human BAF complex and may recruit the complex to its targets through either protein-DNA or protein-protein interactions.

SMARCD3 (SWI/SNF-related matrix-associated actin-dependent regulator of chromatin subfamily D member 3) is a component of Muscle cell-specific SWI/SNF ARID1A variant (complex).
  Evidence (PMID 11073988; Homo sapiens, muscle): The SWI/SNF family of chromatin-remodeling complexes facilitates gene activation by assisting transcription machinery to gain access to targets in chromatin. Our data suggest that BAF250 confers specificity to the human BAF complex and may recruit the complex to its targets through either protein-DNA or protein-protein interactions.

SMARCE1 (SWI/SNF-related matrix-associated actin-dependent regulator of chromatin subfamily E member 1) is a component of Muscle cell-specific SWI/SNF ARID1A variant (complex).
  Evidence (PMID 11073988; Homo sapiens, muscle): The SWI/SNF family of chromatin-remodeling complexes facilitates gene activation by assisting transcription machinery to gain access to targets in chromatin. Our data suggest that BAF250 confers specificity to the human BAF complex and may recruit the complex to its targets through either protein-DNA or protein-protein interactions.